Reaction: [Reduced NADPH---hemoprotein reductase] (MNXM728239) + androst-4-ene-3,17-dione (MNXM730402) + O2 (MNXM735438) = [Oxidized NADPH---hemoprotein reductase] (MNXM729103) + 19-hydroxyandrost-4-ene-3,17-dione (MNXM90384) + H2O (WATER)
Not balanced or not checked.
Compounds:
- [Reduced NADPH---hemoprotein reductase] (MNXM728239; keggC:C03024)
- androst-4-ene-3,17-dione (MNXM730402; chebi:16422), C19H26O2, charge 0, SMILES C[C@]12CCC(=O)C=C1CC[C@@H]1[C@@H]2CC[C@]2(C)C(=O)CC[C@@H]12
- O2 (MNXM735438; chebi:15379), O2, charge 0, SMILES O=O
- [Oxidized NADPH---hemoprotein reductase] (MNXM729103; keggC:C03161)
- 19-hydroxyandrost-4-ene-3,17-dione (MNXM90384; chebi:27576), C19H26O3, charge 0, SMILES C[C@]12CC[C@H]3[C@@H](CCC4=CC(=O)CC[C@@]43CO)[C@@H]1CCC2=O
- H2O (WATER; mnx:WATER), H2O, charge 0, SMILES [H]O[H]

The same reaction in each source database:
- KEGG: Androstenedione + [Reduced NADPH---hemoprotein reductase] + Oxygen <=> 19-Hydroxyandrost-4-ene-3,17-dione + [Oxidized NADPH---hemoprotein reductase] + H2O

Names: androstenedione,NADPH---hemoprotein reductase:oxygen oxidoreductase (19-hydroxylating); aromatase
EC numbers: 1.14.14.14 (aromatase)
Source identifiers: KEGG R01840
MetaNetX MNXR147445
